MNXR113010: D-alanine:D-serine ligase (ADP-forming)

Reaction: D-alanine + ATP + D-serine = H(+) + ADP + D-alanyl-D-serine + phosphate
Mass and charge balanced.
EC numbers: 6.3.2.35 (D-alanine--D-serine ligase)

The same reaction in each source database:
- KEGG R09595 (D-alanine:D-serine ligase (ADP-forming)): D-Alanine + D-Serine + ATP <=> D-Alanyl-D-serine + ADP + Orthophosphate
- MetaCyc RXN-11299: D-alanine + D-serine + ATP => H+ + D-alanyl-D-serine + phosphate + ADP
- Rhea 27706: D-serine + D-alanine + ATP = D-alanyl-D-serine + ADP + phosphate + H(+)
- ModelSEED rxn16437 (D-alanine:D-serine ligase (ADP-forming); D-alanine-D-serine ligase; R09595; VanC; VanE; VanG): ATP + D-Alanine + D-Serine = ADP + Phosphate + H+ + D-Alanyl-D-serine
